MNXR204065: reaction in the MetaNetX namespace

Reaction: 7-beta-OH-gliclazide-glucuronide (MNXM1560297) [side 1] + H(+) (MNXM1) [side 1] + ADP (MNXM40333) [side 1] + phosphate (MNXM9) [side 1] = 7-beta-OH-gliclazide-glucuronide (MNXM1560297) [side 2] + ATP (MNXM3) [side 1] + H2O (WATER) [side 1]
Mass and charge balanced. Transport between compartments.
Compounds:
- 7-beta-OH-gliclazide-glucuronide (MNXM1560297; vmhM:7bhglzglc), C21H27N3O10S, charge -2, SMILES CC1=CC=C(S(=O)(=O)NC(=O)[N-]N2CC3CC(OC4OC(C(=O)[O-])C(O)C(O)C4O)CC3C2)C=C1
- H(+) (MNXM1; mnx:PROTON), H, charge 1, SMILES [H+]
- ADP (MNXM40333; chebi:456216), C10H12N5O10P2, charge -3, SMILES NC1=NC=NC2=C1N=CN2[C@@H]1O[C@H](COP(=O)([O-])OP(=O)([O-])[O-])[C@@H](O)[C@H]1O
- phosphate (MNXM9; chebi:43474), HO4P, charge -2, SMILES [H]OP(=O)([O-])[O-]
- ATP (MNXM3; chebi:30616), C10H12N5O13P3, charge -4, SMILES NC1=NC=NC2=C1N=CN2[C@@H]1O[C@H](COP(=O)([O-])OP(=O)([O-])OP(=O)([O-])[O-])[C@@H](O)[C@H]1O
- H2O (WATER; mnx:WATER), H2O, charge 0, SMILES [H]O[H]

The same reaction in each source database:
- VMH 7BHGLZGLCabc: Water [cytosol] + ATP [cytosol] + 7-beta-OH-gliclazide-glucuronide [extracellular] => h [cytosol] + ADP [cytosol] + hydrogenphosphate [cytosol] + 7-beta-OH-gliclazide-glucuronide [cytosol]
